Biosynthesis of amino acids in Papiliotrema laurentii
Subsystem of papla-GEM, a genome-scale metabolic model of Papiliotrema laurentii. It holds 135 reactions and 90 genes.

1. 2-deoxy-D-arabino-heptulosonate 7-phosphate synthetase, EC 2.5.1.54
   D-erythrose 4-phosphate + H2O + phosphoenolpyruvate => 7-phospho-2-dehydro-3-deoxy-D-arabino-heptonic acid + phosphate  (mitochondrion)
   Genes: PAPLA_02669 or PAPLA_06302
   Rhea 14717; KEGG R01826; MetaNetX MNXR97218

2. 2-methylcitrate synthase, EC 2.3.3.1
   H2O + oxaloacetate + propionyl-CoA => 2-methylcitrate + CoA + H+  (mitochondrion)
   Genes: PAPLA_04605
   KEGG R00931; MetaNetX MNXR138584

3. 2-oxo-4-methyl-3-carboxypentanoate decarboxylation, EC 2.6.1.42
   (2S)-2-isopropyl-3-oxosuccinate + H+ => 4-methyl-2-oxopentanoate + CO2  (mitochondrion)
   Genes: PAPLA_03250
   Rhea 25078; KEGG R01652; MetaNetX MNXR102180

4. leucine transaminase, EC 2.6.1.42
   2-oxoglutarate + L-leucine <=> 4-methyl-2-oxopentanoate + L-glutamate  (mitochondrion)
   Genes: PAPLA_03250
   Rhea 18321; KEGG R01090; MetaNetX MNXR96229

5. acteylornithine transaminase, EC 2.6.1.11
   2-acetamido-5-oxopentanoate + L-glutamate => 2-oxoglutarate + N(2)-acetyl-L-ornithine  (mitochondrion)
   Genes: PAPLA_05430
   Rhea 18049; KEGG R02283; MetaNetX MNXR95388

6. isoleucine transaminase, EC 2.6.1.42
   2-oxoglutarate + L-isoleucine <=> (S)-3-methyl-2-oxopentanoate + L-glutamate  (mitochondrion)
   Genes: PAPLA_03250
   Rhea 24801; KEGG R02199; MetaNetX MNXR96228

7. aspartate transaminase, EC 2.6.1.1
   L-glutamate + oxaloacetate => 2-oxoglutarate + L-aspartate  (mitochondrion)
   Genes: PAPLA_05055 or PAPLA_05474 or PAPLA_05606
   Rhea 21824; KEGG R00355; MetaNetX MNXR96079

8. L-alanine transaminase, EC 2.6.1.2
   2-oxoglutarate + L-alanine <=> L-glutamate + pyruvate  (mitochondrion)
   Genes: PAPLA_00451
   Rhea 19453; KEGG R00258; MetaNetX MNXR95698

9. N-acteylglutamate synthase, EC 2.3.1.1, 2.3.1.35
   acetyl-CoA + L-glutamate => CoA + H+ + N-acetyl-L-glutamate  (mitochondrion)
   Genes: PAPLA_03121
   Rhea 24292; KEGG R00259; MetaNetX MNXR95259

10. acetylglutamate kinase, EC 1.2.1.38, 2.7.2.8
   ATP + N-acetyl-L-glutamate => ADP + N-acetyl-L-gamma-glutamyl phosphate  (mitochondrion)
   Genes: PAPLA_05810
   Rhea 14629; KEGG R02649; MetaNetX MNXR95256

11. N-acetyl-g-glutamyl-phosphate reductase, EC 1.2.1.38, 2.7.2.8
   H+ + N-acetyl-L-gamma-glutamyl phosphate + NADPH => 2-acetamido-5-oxopentanoate + NADP(+) + phosphate  (mitochondrion)
   Genes: PAPLA_05810
   Rhea 21588; KEGG R03443; MetaNetX MNXR95530

12. isocitrate dehydrogenase, EC 1.1.1.42
   isocitrate + NADP(+) => 2-oxoglutarate + CO2 + NADPH  (mitochondrion)
   Genes: PAPLA_03860
   Rhea 19629; KEGG R00267; MetaNetX MNXR100781;MNXR115983

13. L-erythro-4-hydroxyglutamate:2-oxoglutarate aminotransferase, EC 2.6.1.1
   2-oxoglutarate + erythro-4-hydroxy-L-glutamic acid => 4-hydroxy-2-oxoglutarate + L-glutamate  (mitochondrion)
   Genes: PAPLA_05055 or PAPLA_05474 or PAPLA_05606
   MetaNetX MNXR97908

14. ornithine transacetylase, EC 2.3.1.1, 2.3.1.35
   L-glutamate + N(2)-acetyl-L-ornithine => N-acetyl-L-glutamate + ornithine  (mitochondrion)
   Genes: PAPLA_03121
   Rhea 15349; KEGG R02282; MetaNetX MNXR102221

15. valine transaminase, mitochondiral, EC 2.6.1.42
   2-oxoglutarate + L-valine <=> 3-methyl-2-oxobutanoate + L-glutamate  (mitochondrion)
   Genes: PAPLA_03250
   Rhea 24813; KEGG R01214; MetaNetX MNXR96230

16. 2-isopropylmalate synthase, EC 2.3.3.13
   3-methyl-2-oxobutanoate + acetyl-CoA + H2O => 2-isopropylmalate + CoA + H+  (mitochondrion)
   Genes: PAPLA_01848
   Rhea 21524; KEGG R01213; MetaNetX MNXR100879;MNXR132738

17. homocitrate synthase, EC 2.3.3.14
   2-oxoglutarate + acetyl-CoA + H2O => CoA + H+ + homocitrate  (mitochondrion)
   Genes: PAPLA_02473
   Rhea 12929; KEGG R00271; MetaNetX MNXR106445;MNXR141692

18. 2-methylcitrate dehydratase, EC 4.2.1.36
   homocitrate <=> but-1-ene-1,2,4-tricarboxylic acid + H2O  (mitochondrion)
   Genes: PAPLA_02182
   Rhea 26101;26105; KEGG R03444; MetaNetX MNXR108174;MNXR141287

19. homoacontinate hydratase, EC 4.2.1.36
   but-1-ene-1,2,4-tricarboxylic acid + H2O <=> homoisocitrate  (mitochondrion)
   Genes: PAPLA_02182 or PAPLA_03150 or PAPLA_05623
   Rhea 15485; KEGG R04371; MetaNetX MNXR100552;MNXR138505

20. homoisocitrate dehydrogenase, EC 1.1.1.87
   homoisocitrate + NAD => 2-oxoadipic acid + CO2 + H+ + NADH  (mitochondrion)
   Genes: PAPLA_01506 or PAPLA_03179
   Rhea 11900; KEGG R01934; MetaNetX MNXR107239;MNXR139078

21. 2-aceto-2-hydroxybutanoate synthase, EC 2.2.1.6
   2-oxobutanoate + H+ + pyruvate => (S)-2-acetyl-2-hydroxybutanoate + CO2  (mitochondrion)
   Genes: PAPLA_03446

22. ketol-acid reductoisomerase (2-aceto-2-hydroxybutanoate), EC 1.1.1.86
   (S)-2-acetyl-2-hydroxybutanoate + H+ + NADPH => (2R,3R)-2,3-dihydroxy-3-methylpentanoate + NADP(+)  (mitochondrion)
   Genes: PAPLA_05800
   Rhea 13493; MetaNetX MNXR100902

23. dihydroxy-acid dehydratase (2,3-dihydroxy-3-methylpentanoate), EC 4.2.1.9
   (2R,3R)-2,3-dihydroxy-3-methylpentanoate => (S)-3-methyl-2-oxopentanoate + H2O  (mitochondrion)
   Genes: PAPLA_01836
   Rhea 27694; KEGG R05070; MetaNetX MNXR97359;MNXR134508

24. acetolactate synthase, EC 2.2.1.6
   H+ + 2 pyruvate => 2-acetyllactic acid + CO2  (mitochondrion)
   Genes: PAPLA_03446

25. acetohydroxy acid isomeroreductase, EC 1.1.1.86
   2-acetyllactic acid + H+ + NADPH => (R)-2,3-dihydroxy-3-methylbutanoate + NADP(+)  (mitochondrion)
   Genes: PAPLA_05800
   KEGG R03051; MetaNetX MNXR107913

26. dihydroxy-acid dehydratase (2,3-dihydroxy-3-methylbutanoate), EC 4.2.1.9
   (R)-2,3-dihydroxy-3-methylbutanoate => 3-methyl-2-oxobutanoate + H2O  (mitochondrion)
   Genes: PAPLA_01836
   Rhea 24809;20936; KEGG R04441;R01209; MetaNetX MNXR97358;MNXR106867

27. 3-isopropylmalate dehydratase, EC 4.2.1.33
   (2R,3S)-3-isopropylmalate <=> 2-isopropylmaleic acid + H2O  (cytoplasm)
   Genes: PAPLA_04400
   Rhea 10676; KEGG R04001; MetaNetX MNXR100827;MNXR141683

28. 2-isopropylmalate hydratase, EC 4.2.1.33
   2-isopropylmaleic acid + H2O <=> 2-isopropylmalate  (cytoplasm)
   Genes: PAPLA_04400
   Rhea 16293; KEGG R03968; MetaNetX MNXR100826;MNXR132709

29. 4-hydroxy-L-threonine synthase, EC 4.2.3.1
   4-(phosphonooxy)-L-threonine + H2O => 4-hydroxy-L-threonine + phosphate  (cytoplasm)
   Genes: PAPLA_03659
   Rhea 30659; KEGG R05086; MetaNetX MNXR95024

30. citrate synthase, EC 2.3.3.1
   acetyl-CoA + H2O + oxaloacetate => citrate + CoA + H+  (mitochondrion)
   Genes: PAPLA_04605
   Rhea 16845; KEGG R00351; MetaNetX MNXR96920

31. citrate to cis-aconitate(3-), EC 4.2.1.3
   citrate <=> cis-aconitate + H2O  (mitochondrion)
   Genes: PAPLA_03150 or PAPLA_05623
   Rhea 10228; KEGG R01325; MetaNetX MNXR95386

32. cis-aconitate(3-) to isocitrate, EC 4.2.1.3
   cis-aconitate + H2O <=> isocitrate  (mitochondrion)
   Genes: PAPLA_03150 or PAPLA_05623
   Rhea 22144; KEGG R01900; MetaNetX MNXR95387;MNXR115664

33. isocitrate dehydrogenase (NAD+), EC 1.1.1.41
   isocitrate + NAD => 2-oxoglutarate + CO2 + NADH  (mitochondrion)
   Genes: PAPLA_01285 or PAPLA_01506 or PAPLA_03179
   Rhea 23632; KEGG R00709; MetaNetX MNXR100782;MNXR115984

34. citrate to cis-aconitate(3-), cytoplasmic, EC 4.2.1.3
   citrate <=> cis-aconitate + H2O  (cytoplasm)
   Genes: PAPLA_03150 or PAPLA_05623
   Rhea 10228; KEGG R01325; MetaNetX MNXR95386

35. cis-aconitate(3-) to isocitrate, EC 4.2.1.3
   cis-aconitate + H2O <=> isocitrate  (cytoplasm)
   Genes: PAPLA_03150 or PAPLA_05623
   Rhea 22144; KEGG R01900; MetaNetX MNXR95387;MNXR115664

36. isocitrate dehydrogenase (NADP), EC 1.1.1.42
   isocitrate + NADP(+) => 2-oxoglutarate + CO2 + NADPH  (cytoplasm)
   Genes: PAPLA_03860
   Rhea 19629; KEGG R00267; MetaNetX MNXR100781;MNXR115983

37. 2-aminoadipate transaminase, EC 2.6.1.39, 2.6.1.57, 2.6.1.7
   2-oxoadipic acid + L-glutamate <=> 2-oxoglutarate + L-2-aminoadipate  (cytoplasm)
   Genes: PAPLA_04670
   Rhea 12601; KEGG R01939; MetaNetX MNXR95160

38. aspartate transaminase, EC 2.6.1.1
   2-oxoglutarate + L-aspartate <=> L-glutamate + oxaloacetate  (cytoplasm)
   Genes: PAPLA_05474 or PAPLA_05606
   Rhea 21824; KEGG R00355; MetaNetX MNXR96079

39. glutamine synthetase, EC 6.3.1.2
   ammonium + ATP + L-glutamate => ADP + H+ + L-glutamine + phosphate  (cytoplasm)
   Genes: PAPLA_01645
   Rhea 16169; KEGG R00253; MetaNetX MNXR100024

40. anthranilate synthase, EC 4.1.3.27
   chorismate + L-glutamine => anthranilate + H+ + L-glutamate + pyruvate  (cytoplasm)
   Genes: PAPLA_05708 and PAPLA_04177
   Rhea 21732; KEGG R00986; MetaNetX MNXR95843

41. anthranilate phosphoribosyltransferase, EC 2.4.2.18
   anthranilate + PRPP => diphosphate + N-(5-phospho-beta-D-ribosyl)anthranilate  (cytoplasm)
   Genes: PAPLA_05600
   Rhea 11768; KEGG R01073; MetaNetX MNXR95842

42. phosphoribosylanthranilate isomerase, EC 5.3.1.24
   N-(5-phospho-beta-D-ribosyl)anthranilate => 1-(2-carboxyphenylamino)-1-deoxy-D-ribulose 5-phosphate  (cytoplasm)
   Genes: PAPLA_04177
   Rhea 21540; KEGG R03509; MetaNetX MNXR103156

43. indole-3-glycerol-phosphate synthase, EC 4.1.1.48, 4.1.3.27
   1-(2-carboxyphenylamino)-1-deoxy-D-ribulose 5-phosphate + H+ => 1-C-(indol-3-yl)glycerol 3-phosphate + CO2 + H2O  (cytoplasm)
   Genes: PAPLA_04177
   Rhea 23476; KEGG R03508; MetaNetX MNXR100814

44. tryptophan synthase (indoleglycerol phosphate), EC 4.2.1.20
   1-C-(indol-3-yl)glycerol 3-phosphate + L-serine => glyceraldehyde 3-phosphate + H2O + L-tryptophan  (cytoplasm)
   Genes: PAPLA_02081 or PAPLA_05391
   Rhea 10532; KEGG R02722; MetaNetX MNXR104343;MNXR132685

45. fructose-bisphosphate aldolase, EC 4.1.2.13
   D-fructose 1,6-bisphosphate <=> dihydroxyacetone phosphate + glyceraldehyde 3-phosphate  (cytoplasm)
   Genes: PAPLA_03603
   Rhea 14729; KEGG R01068; MetaNetX MNXR99459;MNXR124532

46. D-fructose 1-phosphate D-glyceraldehyde-3-phosphate-lyase, EC 4.1.2.13
   D-fructose 1-phosphate <=> D-glyceraldehyde + dihydroxyacetone phosphate  (cytoplasm)
   Genes: PAPLA_03603
   Rhea 30851; KEGG R02568; MetaNetX MNXR99460

47. sedoheptulose 1,7-bisphosphate D-glyceraldehyde-3-phosphate-lyase, EC 4.1.2.13
   sedoheptulose 1,7-bisphosphate <=> D-erythrose 4-phosphate + dihydroxyacetone phosphate  (cytoplasm)
   Genes: PAPLA_03603
   Rhea 30167; KEGG R01829; MetaNetX MNXR99461

48. 3-deoxy-D-arabino-heptulosonate 7-phosphate synthetase, EC 2.5.1.54
   D-erythrose 4-phosphate + H2O + phosphoenolpyruvate => 7-phospho-2-dehydro-3-deoxy-D-arabino-heptonic acid + phosphate  (cytoplasm)
   Genes: PAPLA_02669 or PAPLA_06302
   Rhea 14717; KEGG R01826; MetaNetX MNXR97218

49. 3-dehydroquinate synthase, EC 1.1.1.25, 2.5.1.19, 2.7.1.71, 4.2.1.10, 4.2.3.4
   7-phospho-2-dehydro-3-deoxy-D-arabino-heptonic acid => 3-dehydroquinate + phosphate  (cytoplasm)
   Genes: PAPLA_03734
   Rhea 21968; KEGG R03083; MetaNetX MNXR97447

50. 3-dehydroquinate dehydratase, EC 1.1.1.25, 2.5.1.19, 2.7.1.71, 4.2.1.10, 4.2.3.4
   3-dehydroquinate => 3-dehydroshikimate + H2O  (cytoplasm)
   Genes: PAPLA_03734
   Rhea 21096; KEGG R03084; MetaNetX MNXR97449;MNXR125552

51. shikimate dehydrogenase, EC 1.1.1.25, 2.5.1.19, 2.7.1.71, 4.2.1.10, 4.2.3.4
   3-dehydroshikimate + H+ + NADPH => NADP(+) + shikimate  (cytoplasm)
   Genes: PAPLA_03734
   Rhea 17737; KEGG R02413; MetaNetX MNXR104378

52. shikimate kinase, EC 1.1.1.25, 2.5.1.19, 2.7.1.71, 4.2.1.10, 4.2.3.4
   ATP + shikimate => 3-phosphoshikimic acid + ADP + H+  (cytoplasm)
   Genes: PAPLA_03734
   Rhea 13121; KEGG R02412; MetaNetX MNXR104379

53. 3-phosphoshikimate 1-carboxyvinyltransferase, EC 1.1.1.25, 2.5.1.19, 2.7.1.71, 4.2.1.10, 4.2.3.4
   3-phosphoshikimic acid + phosphoenolpyruvate => 5-O-(1-carboxyvinyl)-3-phosphoshikimic acid + phosphate  (cytoplasm)
   Genes: PAPLA_03734
   Rhea 21256; KEGG R03460; MetaNetX MNXR103226

54. chorismate synthase, EC 4.2.3.5
   5-O-(1-carboxyvinyl)-3-phosphoshikimic acid => chorismate + phosphate  (cytoplasm)
   Genes: PAPLA_01890
   Rhea 21020; KEGG R01714; MetaNetX MNXR96709

55. chorismate mutase, EC 5.4.99.5
   chorismate => prephenate  (cytoplasm)

56. prephenate dehydratase, EC 4.2.1.51
   H+ + prephenate => CO2 + H2O + keto-phenylpyruvate  (cytoplasm)
   Genes: PAPLA_05269

57. phenylalanine transaminase, EC 2.6.1.39, 2.6.1.57
   2-oxoglutarate + L-phenylalanine <=> keto-phenylpyruvate + L-glutamate  (cytoplasm)
   Genes: PAPLA_03757
   Rhea 25152; MetaNetX MNXR126234

58. histidinol-phosphate transaminase, EC 2.6.1.9
   3-(imidazol-4-yl)-2-oxopropyl dihydrogen phosphate + L-glutamate => 2-oxoglutarate + L-histidinol phosphate  (cytoplasm)
   Genes: PAPLA_03759
   Rhea 23744; KEGG R03243; MetaNetX MNXR95852

59. glutamate synthase (NADH2), EC 1.4.1.14
   2-oxoglutarate + H+ + L-glutamine + NADH => 2 L-glutamate + NAD  (cytoplasm)
   Genes: PAPLA_01292
   Rhea 13753; KEGG R00093; MetaNetX MNXR100289

60. isoleucine transaminase, EC 2.6.1.42
   2-oxoglutarate + L-isoleucine <=> (S)-3-methyl-2-oxopentanoate + L-glutamate  (cytoplasm)
   Genes: PAPLA_03250
   Rhea 24801; KEGG R02199; MetaNetX MNXR96228

61. leucine transaminase, EC 2.6.1.42
   2-oxoglutarate + L-leucine <=> 4-methyl-2-oxopentanoate + L-glutamate  (cytoplasm)
   Genes: PAPLA_03250
   Rhea 18321; KEGG R01090; MetaNetX MNXR96229

62. phosphoserine transaminase, EC 2.6.1.52
   3-phospho-hydroxypyruvate + L-glutamate => 2-oxoglutarate + 3-phospho-serine  (cytoplasm)
   Genes: PAPLA_00686
   Rhea 14329; KEGG R04173; MetaNetX MNXR103225

63. L-erythro-4-hydroxyglutamate:2-oxoglutarate aminotransferase, EC 2.6.1.1
   2-oxoglutarate + erythro-4-hydroxy-L-glutamic acid => 4-hydroxy-2-oxoglutarate + L-glutamate  (cytoplasm)
   Genes: PAPLA_05474 or PAPLA_05606
   MetaNetX MNXR97908

64. saccharopine dehydrogenase (NADP, L-glutamate forming), EC 1.5.1.10
   H+ + L-allysine + L-glutamate + NADPH => H2O + L-saccharopine + NADP(+)  (cytoplasm)
   Genes: PAPLA_00423 or PAPLA_04405
   Rhea 10020; KEGG R02315; MetaNetX MNXR104236

65. saccharopine dehydrogenase (NAD, L-lysine forming), EC 1.5.1.7
   H2O + L-saccharopine + NAD => 2-oxoglutarate + H+ + L-lysine + NADH  (cytoplasm)
   Genes: PAPLA_02935
   Rhea 12440; KEGG R00715; MetaNetX MNXR104237

66. tryptophan transaminase, EC 2.6.1.39, 2.6.1.57
   2-oxoglutarate + L-tryptophan => indole-3-pyruvate + L-glutamate  (cytoplasm)
   Genes: PAPLA_03757
   Rhea 14093; KEGG R00684; MetaNetX MNXR104947

67. tyrosine transaminase, EC 2.6.1.39, 2.6.1.57
   3-(4-hydroxyphenyl)pyruvate + L-glutamate <=> 2-oxoglutarate + L-tyrosine  (cytoplasm)
   Genes: PAPLA_03757
   Rhea 15093; KEGG R00734; MetaNetX MNXR105000

68. valine transaminase, EC 2.6.1.42
   2-oxoglutarate + L-valine <=> 3-methyl-2-oxobutanoate + L-glutamate  (cytoplasm)
   Genes: PAPLA_03250
   Rhea 24813; KEGG R01214; MetaNetX MNXR96230

69. 2-isopropylmalate synthase, EC 2.3.3.13
   3-methyl-2-oxobutanoate + acetyl-CoA + H2O => 2-isopropylmalate + CoA + H+  (cytoplasm)
   Genes: PAPLA_01848
   Rhea 21524; KEGG R01213; MetaNetX MNXR100879;MNXR132738

70. glutamate 5-kinase, EC 2.7.2.11
   ATP + L-glutamate => ADP + L-gamma-glutamyl phosphate  (cytoplasm)

71. glutamate-5-semialdehyde dehydrogenase, EC 1.2.1.41
   H+ + L-gamma-glutamyl phosphate + NADPH => L-glutamic 5-semialdehyde + NADP(+) + phosphate  (cytoplasm)
   Genes: PAPLA_04838
   Rhea 19541; KEGG R03313; MetaNetX MNXR99896

72. phosphoserine phosphatase (L-serine), EC 3.1.3.3
   3-phospho-serine + H2O => L-serine + phosphate  (cytoplasm)
   Genes: PAPLA_01471
   Rhea 21208; KEGG R00582; MetaNetX MNXR103260

73. cystathionine beta-synthase, EC 4.2.1.22
   L-homocysteine + L-serine => H2O + L-cystathionine  (cytoplasm)
   Genes: PAPLA_04821 or PAPLA_05398
   Rhea 10112; KEGG R01290;R01289; MetaNetX MNXR97019;MNXR106903;MNXR138197;MNXR139033

74. cystathionine b-lyase, EC 4.4.1.8
   H2O + L-cystathionine => ammonium + L-homocysteine + pyruvate  (cytoplasm)
   Genes: PAPLA_02274
   Rhea 13965; KEGG R01286; MetaNetX MNXR132627;MNXR138161;MNXR141666

75. 5-methyltetrahydropteroyltriglutamate-homocysteine S-methyltransferase, EC 2.1.1.14
   5-methyltetrahydropteroyltri-L-glutamic acid + L-homocysteine => L-methionine + tetrahydropteroyltri-L-glutamic acid  (cytoplasm)
   Genes: PAPLA_02319
   Rhea 21196; KEGG R04405; MetaNetX MNXR101555;MNXR138611

76. methionine adenosyltransferase, EC 2.5.1.6
   ATP + H2O + L-methionine => diphosphate + phosphate + S-adenosyl-L-methionine  (cytoplasm)
   Genes: PAPLA_01631
   Rhea 21080; KEGG R00177; MetaNetX MNXR101407

77. methionine synthase, EC 2.1.1.14
   5-methyltetrahydrofolate + L-homocysteine => H+ + L-methionine + THF  (cytoplasm)
   Genes: PAPLA_02319
   Rhea 11172; KEGG R00946; MetaNetX MNXR138591;MNXR139019;MNXR141853

78. glycine hydroxymethyltransferase, EC 2.1.2.1
   L-serine + THF <=> 5,10-methylenetetrahydrofolate + H2O + L-glycine  (cytoplasm)
   Genes: PAPLA_01106
   Rhea 15481; MetaNetX MNXR100142;MNXR124474

79. pyruvate carboxylase, EC 6.4.1.1
   ATP + bicarbonate + pyruvate => ADP + H+ + oxaloacetate + phosphate  (cytoplasm)
   Genes: PAPLA_04166 or PAPLA_05598 or PAPLA_05918
   Rhea 20844; KEGG R00344; MetaNetX MNXR102391

80. cystathionine g-lyase, EC 4.4.1.1
   H2O + L-cystathionine => 2-oxobutanoate + ammonium + L-cysteine  (cytoplasm)
   Genes: PAPLA_02274 or PAPLA_03380
   Rhea 14005; KEGG R01001; MetaNetX MNXR97012;MNXR134246

81. cystathionine gamma-synthase, EC 2.5.1.48
   L-cysteine + O-acetyl-L-homoserine => acetate + H+ + L-cystathionine  (cytoplasm)
   Genes: PAPLA_00550
   Rhea 30931; KEGG R03217; MetaNetX MNXR95637;MNXR134353

82. O-succinylhomoserine lyase (L-cysteine), EC 4.4.1.1
   L-cysteine + O-succinyl-L-homoserine <=> H+ + L-cystathionine + succinate  (cytoplasm)
   Genes: PAPLA_00550 or PAPLA_02274 or PAPLA_03380
   Rhea 20397; KEGG R03260;R02508; MetaNetX MNXR104380;MNXR107552

83. L-serine deaminase, EC 4.3.1.17, 4.3.1.19
   L-serine => ammonium + pyruvate  (cytoplasm)
   Genes: PAPLA_00968
   Rhea 19169; KEGG R00220;R00223; MetaNetX MNXR104339

84. histidinol-phosphatase, EC 3.1.3.15
   H2O + L-histidinol phosphate => L-histidinol + phosphate  (cytoplasm)
   Genes: PAPLA_03001
   Rhea 14465; KEGG R03013; MetaNetX MNXR100642

85. histidinol dehydrogenase, EC 1.1.1.23, 3.5.4.19, 3.6.1.31
   H2O + L-histidinol + 2 NAD => 3 H+ + L-histidine + 2 NADH  (cytoplasm)
   Genes: PAPLA_02913
   Rhea 20641; KEGG R01158; MetaNetX MNXR100587

86. transaldolase, EC 2.2.1.2
   glyceraldehyde 3-phosphate + sedoheptulose 7-phosphate <=> D-erythrose 4-phosphate + D-fructose 6-phosphate  (cytoplasm)
   Genes: PAPLA_02567
   Rhea 17053; KEGG R01827; MetaNetX MNXR104715

87. transketolase 2, EC 2.2.1.1
   D-erythrose 4-phosphate + D-xylulose 5-phosphate <=> D-fructose 6-phosphate + glyceraldehyde 3-phosphate  (cytoplasm)
   Genes: PAPLA_01204 or PAPLA_02392 or PAPLA_05246
   Rhea 27626; KEGG R01830; MetaNetX MNXR104869

88. phosphofructokinase, EC 2.7.1.11
   ATP + D-fructose 6-phosphate => ADP + D-fructose 1,6-bisphosphate + H+  (cytoplasm)
   Genes: PAPLA_01164
   Rhea 16109; MetaNetX MNXR102507

89. glyceraldehyde-3-phosphate dehydrogenase, EC 1.2.1.12
   glyceraldehyde 3-phosphate + NAD + phosphate <=> 1,3-bisphospho-D-glycerate + H+ + NADH  (cytoplasm)
   Genes: PAPLA_01396
   Rhea 10300; KEGG R01061; MetaNetX MNXR100040

90. diphosphoglyceromutase, EC 5.4.2.11
   1,3-bisphospho-D-glycerate <=> 2,3-bisphospho-D-glyceric acid + H+  (cytoplasm)

91. phosphoglycerate kinase, EC 2.7.2.3
   1,3-bisphospho-D-glycerate + ADP <=> 3-phosphonato-D-glycerate(3-) + ATP  (cytoplasm)

92. phosphoglycerate dehydrogenase, EC 1.1.1.399, 1.1.1.95
   3-phosphonato-D-glycerate(3-) + NAD => 3-phospho-hydroxypyruvate + H+ + NADH  (cytoplasm)
   Genes: PAPLA_05404
   Rhea 12641; KEGG R01513; MetaNetX MNXR102527

93. phosphoglycerate mutase, EC 5.4.2.11
   3-phosphonato-D-glycerate(3-) <=> 2-phospho-D-glyceric acid  (cytoplasm)
   Genes: PAPLA_02614

94. enolase, EC 4.2.1.11
   2-phospho-D-glyceric acid <=> H2O + phosphoenolpyruvate  (cytoplasm)

95. pyruvate kinase, EC 2.7.1.40
   ADP + H+ + phosphoenolpyruvate => ATP + pyruvate  (cytoplasm)
   Genes: PAPLA_05564
   Rhea 18157; KEGG R00200; MetaNetX MNXR103371

96. transketolase 1, EC 2.2.1.1
   D-xylulose 5-phosphate + ribose-5-phosphate <=> glyceraldehyde 3-phosphate + sedoheptulose 7-phosphate  (cytoplasm)
   Genes: PAPLA_01204 or PAPLA_02392 or PAPLA_05246
   KEGG R01641; MetaNetX MNXR104868;MNXR107105

97. triose-phosphate isomerase, EC 5.3.1.1
   dihydroxyacetone phosphate <=> glyceraldehyde 3-phosphate  (cytoplasm)
   Genes: PAPLA_00094
   Rhea 18585; KEGG R01015; MetaNetX MNXR104918

98. phosphofructokinase (s7p), EC 2.7.1.11
   ATP + sedoheptulose 7-phosphate => ADP + H+ + sedoheptulose 1,7-bisphosphate  (cytoplasm)
   Genes: PAPLA_01164
   Rhea 31443; KEGG R01843; MetaNetX MNXR102510

99. sedoheptulose bisphosphatase, EC 3.1.3.37
   sedoheptulose 1,7-bisphosphate => phosphate + sedoheptulose 7-phosphate  (cytoplasm)
   Genes: PAPLA_05868
   Rhea 17461; KEGG R01845; MetaNetX MNXR104279

100. Imidazole-glycerol-3-phosphate synthase, EC 2.4.2.-, 4.1.3.-
   5-[(5-phospho-1-deoxy-D-ribulos-1-ylamino)methylideneamino]-1-(5-phospho-D-ribosyl)imidazole-4-carboxamide + L-glutamine => AICAR + D-erythro-1-(imidazol-4-yl)glycerol 3-phosphate + H+ + L-glutamate  (cytoplasm)

101. imidazoleglycerol-phosphate dehydratase, EC 4.2.1.19
   D-erythro-1-(imidazol-4-yl)glycerol 3-phosphate => 3-(imidazol-4-yl)-2-oxopropyl dihydrogen phosphate + H2O  (cytoplasm)
   Genes: PAPLA_01850
   Rhea 11040; KEGG R03457; MetaNetX MNXR100813

102. L-aminoadipate-semialdehyde dehydrogenase (NADPH), EC 1.2.1.31, 1.2.1.95, 2.7.8.7
   ATP + H+ + L-2-aminoadipate + NADPH => AMP + diphosphate + L-allysine + NADP(+)  (cytoplasm)
   Genes: PAPLA_01987 and PAPLA_05007

103. cysteine synthase, EC 2.5.1.47, 2.5.1.49
   hydrogen sulfide + O-acetyl-L-serine => acetate + H+ + L-cysteine  (cytoplasm)
   Genes: PAPLA_05226
   Rhea 14829; KEGG R00897; MetaNetX MNXR97007

104. glycine hydroxymethyltransferase, EC 2.1.2.1
   L-serine + THF <=> 5,10-methylenetetrahydrofolate + H2O + L-glycine  (mitochondrion)
   Genes: PAPLA_01106
   Rhea 15481; MetaNetX MNXR100142;MNXR124474

105. homocitrate synthase, EC 2.3.3.14
   2-oxoglutarate + acetyl-CoA + H2O => CoA + H+ + homocitrate  (nucleus)
   Genes: PAPLA_02473
   Rhea 12929; KEGG R00271; MetaNetX MNXR106445;MNXR141692

106. isocitrate dehydrogenase (NADP+), peroxisomal, EC 1.1.1.42
   isocitrate + NADP(+) => 2-oxoglutarate + CO2 + NADPH  (peroxisome)
   Genes: PAPLA_03860
   Rhea 19629; KEGG R00267; MetaNetX MNXR100781;MNXR115983

107. aspartate transaminase, EC 2.6.1.1
   2-oxoglutarate + L-aspartate <=> L-glutamate + oxaloacetate  (peroxisome)
   Genes: PAPLA_05474 or PAPLA_05606
   Rhea 21824; KEGG R00355; MetaNetX MNXR96079

108. tyrosine transaminase, EC 2.6.1.1
   3-(4-hydroxyphenyl)pyruvate + L-glutamate => 2-oxoglutarate + L-tyrosine  (peroxisome)
   Genes: PAPLA_05474 or PAPLA_05606
   Rhea 15093; KEGG R00734; MetaNetX MNXR105000

109. L-erythro-4-hydroxyglutamate:2-oxoglutarate aminotransferase, EC 2.6.1.1
   2-oxoglutarate + erythro-4-hydroxy-L-glutamic acid => 4-hydroxy-2-oxoglutarate + L-glutamate  (peroxisome)
   Genes: PAPLA_05474 or PAPLA_05606
   MetaNetX MNXR97908

110. L-hydroxyproline reductase (NADP), EC 1.5.1.2
   1-pyrroline-3-hydroxy-5-carboxylic acid + 2 H+ + NADPH => L-proline + NADP(+)  (cytoplasm)
   Genes: PAPLA_05909

111. L-threonine deaminase, EC 4.3.1.19
   L-threonine => 2-oxobutanoate + ammonium  (mitochondrion)
   Genes: PAPLA_02126
   Rhea 22108; KEGG R00996; MetaNetX MNXR104714

112. O-acetylhomoserine (thiol)-lyase, EC 2.5.1.47, 2.5.1.49
   methanethiol + O-acetyl-L-homoserine => acetate + H+ + L-methionine  (cytoplasm)
   Genes: PAPLA_05226
   Rhea 10048; KEGG R00651; MetaNetX MNXR95634

113. O-acetylhomoserine (thiol)-lyase, EC 2.5.1.47, 2.5.1.49
   hydrogen sulfide + O-acetyl-L-homoserine => acetate + H+ + L-homocysteine  (cytoplasm)
   Genes: PAPLA_05226
   Rhea 27822; KEGG R01287; MetaNetX MNXR95631;MNXR138035

114. pyrroline-5-carboxylate reductase, EC 1.5.1.2
   1-pyrroline-5-carboxylate + 2 H+ + NADPH => L-proline + NADP(+)  (cytoplasm)
   Genes: PAPLA_05909
   Rhea 14109; KEGG R01251; MetaNetX MNXR102302;MNXR139030

115. ribose-5-phosphate isomerase, EC 5.3.1.6
   D-ribulose 5-phosphate <=> ribose-5-phosphate  (cytoplasm)
   Genes: PAPLA_02672
   KEGG R01056; MetaNetX MNXR104084;MNXR106809

116. phosphoribosylpyrophosphate synthetase, EC 2.7.6.1
   ATP + ribose-5-phosphate => AMP + H+ + PRPP  (cytoplasm)
   Genes: PAPLA_00298 or PAPLA_00871
   KEGG R01049; MetaNetX MNXR103215;MNXR106802

117. ATP phosphoribosyltransferase, EC 2.4.2.17
   ATP + PRPP => 5-phosphoribosyl-ATP + diphosphate  (cytoplasm)
   Genes: PAPLA_02470
   Rhea 18473; KEGG R01071; MetaNetX MNXR96132;MNXR139023

118. phosphoribosyl-ATP pyrophosphatase, EC 1.1.1.23, 3.5.4.19, 3.6.1.31
   5-phosphoribosyl-ATP + H2O => 1-(5-phosphoribosyl)-5'-AMP + diphosphate + H+  (cytoplasm)
   Genes: PAPLA_02913
   Rhea 22828; KEGG R04035; MetaNetX MNXR103155;MNXR139237

119. phosphoribosyl-AMP cyclohydrolase, EC 1.1.1.23, 3.5.4.19, 3.6.1.31
   1-(5-phosphoribosyl)-5'-AMP + H2O => 1-(5-phospho-D-ribosyl)-5-[(5-phospho-D-ribosylamino)methylideneamino]imidazole-4-carboxamide  (cytoplasm)
   Genes: PAPLA_02913
   Rhea 20049; KEGG R04037; MetaNetX MNXR103154

120. 1-(5-phosphoribosyl)-5-[(5-phosphoribosylamino)methylideneamino)imidazole-4-carboxamide isomerase, EC 5.3.1.16
   1-(5-phospho-D-ribosyl)-5-[(5-phospho-D-ribosylamino)methylideneamino]imidazole-4-carboxamide => 5-[(5-phospho-1-deoxy-D-ribulos-1-ylamino)methylideneamino]-1-(5-phospho-D-ribosyl)imidazole-4-carboxamide  (cytoplasm)
   Genes: PAPLA_03678
   Rhea 15469; KEGG R04640; MetaNetX MNXR103169

121. raffinose invertase, EC 5.3.1.16
   raffinose => D-fructose + melibiose  (extracellular)
   Genes: PAPLA_03678
   KEGG R02410;R06100; MetaNetX MNXR138738;MNXR139103

122. 3-isopropylmalate dehydrogenase, EC 1.1.1.85
   (2R,3S)-3-isopropylmalate + NAD => (2S)-2-isopropyl-3-oxosuccinate + H+ + NADH  (cytoplasm)
   Genes: PAPLA_02049 or PAPLA_03179 or PAPLA_03462

123. 2-oxo-4-methyl-3-carboxypentanoate decarboxylation, EC 2.6.1.42
   (2S)-2-isopropyl-3-oxosuccinate + H+ => 4-methyl-2-oxopentanoate + CO2  (cytoplasm)
   Genes: PAPLA_03250
   Rhea 25078; KEGG R01652; MetaNetX MNXR102180

124. aspartate kinase, EC 2.7.2.4
   ATP + L-aspartate => 4-phospho-L-aspartate + ADP  (cytoplasm)

125. aspartate-semialdehyde dehydrogenase, EC 1.2.1.11
   4-phospho-L-aspartate + H+ + NADPH => L-aspartate 4-semialdehyde + NADP(+) + phosphate  (cytoplasm)
   Genes: PAPLA_04388
   Rhea 24284; KEGG R02291; MetaNetX MNXR96039

126. homoserine dehydrogenase (NADH), EC 1.1.1.3
   H+ + L-aspartate 4-semialdehyde + NADH => L-homoserine + NAD  (cytoplasm)
   Genes: PAPLA_01282
   Rhea 15757; KEGG R01773; MetaNetX MNXR100735

127. homoserine kinase, EC 2.7.1.39
   ATP + L-homoserine => ADP + H+ + O-phospho-L-homoserine  (cytoplasm)
   Genes: PAPLA_03489
   Rhea 13985; KEGG R01771; MetaNetX MNXR100737

128. threonine synthase, EC 4.2.3.1
   H2O + O-phospho-L-homoserine => L-threonine + phosphate  (cytoplasm)
   Genes: PAPLA_03659
   Rhea 10840; KEGG R01466; MetaNetX MNXR104846

129. L-threonine deaminase, EC 4.3.1.17, 4.3.1.19
   L-threonine => 2-oxobutanoate + ammonium  (cytoplasm)
   Genes: PAPLA_00968
   Rhea 22108; KEGG R00996; MetaNetX MNXR104714

130. homoserine dehydrogenase (NADP), EC 1.1.1.3
   H+ + L-aspartate 4-semialdehyde + NADPH => L-homoserine + NADP(+)  (cytoplasm)
   Genes: PAPLA_01282
   Rhea 15761; KEGG R01775; MetaNetX MNXR100734

131. ribulose 5-phosphate 3-epimerase, EC 5.1.3.1
   D-ribulose 5-phosphate <=> D-xylulose 5-phosphate  (cytoplasm)
   Rhea 13677; KEGG R01529; MetaNetX MNXR104083

132. arginase, EC 3.5.3.1
   H2O + L-arginine => ornithine + urea  (cytoplasm)
   Genes: PAPLA_00420
   Rhea 20569; KEGG R00551; MetaNetX MNXR95945

133. ornithine carbamoyltransferase, EC 2.1.3.3
   carbamoyl phosphate + ornithine => H+ + L-citrulline + phosphate  (cytoplasm)
   Genes: PAPLA_01021
   Rhea 19513; KEGG R01398; MetaNetX MNXR102137;MNXR141874

134. argininosuccinate synthase, EC 6.3.4.5
   ATP + L-aspartate + L-citrulline <=> (N(omega)-L-arginino)succinic acid + AMP + diphosphate + H+  (cytoplasm)
   Genes: PAPLA_02542
   Rhea 10932; KEGG R01954; MetaNetX MNXR95949;MNXR138060;MNXR141914

135. argininosuccinate lyase, EC 4.3.2.1
   (N(omega)-L-arginino)succinic acid <=> fumarate + L-arginine  (cytoplasm)
   Genes: PAPLA_01011
   Rhea 24020; KEGG R01086; MetaNetX MNXR95948;MNXR138059